2-Hydroxy-beta-keto-L-tyrosyl-[pcp] (cpd13437) in ModelSEED biochemistry

formula C9H8NO4RS, charge 0, mass 227.0; SMILES *SC(=O)[C@@H](N)C(=O)c1ccc(O)cc1O

KEGG C12467

Formed in:
- beta-Keto-L-tyrosyl-[pcp] <=> 2-Hydroxy-beta-keto-L-tyrosyl-[pcp] (rxn07163)
Consumed in:
- 2-Hydroxy-beta-keto-L-tyrosyl-[pcp] <=> 3-Amino-4,7-dihydroxycoumarin (rxn07164)